Reaction: 3-Hydroxy-4-nitrobenzoic acid + octanoate = 4-Nitro-3-(octanoyloxy)benzoic acid + H2O
Not balanced or not checked.
Compounds:
- 3-Hydroxy-4-nitrobenzoic acid (MNXM1099961; sabiorkM:30536)
- octanoate (MNXM750; chebi:25646), C8H15O2, charge -1, SMILES CCCCCCCC(=O)[O-]
- 4-Nitro-3-(octanoyloxy)benzoic acid (MNXM1099962; sabiorkM:30537)
- H2O (WATER; mnx:WATER), H2O, charge 0, SMILES [H]O[H]

The same reaction in each source database:
- SABIO-RK: H2O + 4-Nitro-3-(octanoyloxy)benzoic acid = Octanoate + 3-Hydroxy-4-nitrobenzoic acid

Names: phospholipase A2
EC numbers: 3.1.1.4 (phospholipase A2)
Source identifiers: SABIO-RK 14674
MetaNetX MNXR172509
